1-(1-naphthyl)piperazine
Cavia porcellus, Comparative Toxicogenomics Database, MeSH C048241

Effects on cell and tissue processes:
- 1-(1-naphthyl)piperazine inhibits the reaction [Serotonin results in increased negative regulation of colon smooth muscle contraction], in Colon (PMID 7556392)
